Lysine biosynthesis in Streptomyces coelicolor A3(2)
Subsystem of Sco-GEM, a genome-scale metabolic model of Streptomyces coelicolor A3(2). It holds 4 reactions and 3 genes.
The model file names no subsystems; reactions are grouped by the subsystem or pathway that their identifiers have in BiGG, VMH, KEGG or MetaCyc, so a group may be only a fragment of its pathway.

- H2O + Nicotinamide adenine dinucleotide + 2,3,4,5-Tetrahydrodipicolinate ⇌ 2,3-Dihydrodipicolinate + H+ + Nicotinamide adenine dinucleotide - reduced in the cytoplasm. 2,3,4,5-tetrahydrodipicolinate:NAD+ 4-oxidoreductase (EC 1.17.1.8), encoded by dapB. Rhea 35326; KEGG R04198; MetaNetX MNXR139259.
- Acetyl-CoA + H2O + 2,3,4,5-Tetrahydrodipicolinate → Coenzyme A + L-2-acetamido-6-oxoheptanedioate in the cytoplasm. tetrahydrodipicolinate acetyltransferase (EC 2.3.1.89), encoded by G_SCO3636. Rhea 13085; KEGG R04364; MetaNetX MNXR95864, MNXR138054.
- L-Glutamate + L-2-acetamido-6-oxoheptanedioate → 2-Oxoglutarate + N-acetyl-L,L-2,6-diaminopimelate in the cytoplasm. acetyl-diaminopimelate aminotransferase (EC 2.6.1.-), encoded by G_SCO5941. Rhea 25315; KEGG R04467; MetaNetX MNXR95434.
- H2O + H+ + 2,3,4,5-Tetrahydrodipicolinate ⇌ L-alpha-amino-epsilon-keto-pimelate in the cytoplasm. Tetrahydrodipicolinate hydratase (spontaneous), no gene assigned. Rhea 24797; KEGG R04336; MetaNetX MNXR139271, MNXR108820.